Ligand: dBRD9
Type: synthetic organic

Targets:
1. bromodomain containing 9 [BRD9] (binding; pIC50 7.0; human; PMID 28418626)
2. cereblon [CRBN] (binding; pIC50 7.5; human; PMID 28418626)